Organism: Mus musculus

Components:
1. magnesium(2+) (CHEBI:18420), 4 copies
2. iron(3+) (CHEBI:29034), 4 copies
3. Rrm1 (Ribonucleoside-diphosphate reductase large subunit, UniProt P07742)
4. Rrm2 (Ribonucleoside-diphosphate reductase subunit M2, UniProt P11157)

Antagonists: dATP (CHEBI:16284)
EC: 1.17.4.1
Rhea reactions: RHEA:23252
Evidence: biological system reconstruction evidence based on orthology evidence used in manual assertion (ECO:0005544)
References: PMID 24600515, PMID 18997010

Complex: Ribonucleoside-diphosphate reductase RR1 complex, RRM2 variant
Complex Portal accession: CPX-370
Also called: Ribonucleotide diphosphate reductase RR1 complex; Class I ribonucleotide reductase complex; RNR complex; Class I RR complex

Catalyzes the reduction of ribonucleotides to the corresponding deoxyribonucleotides, an essential step in the de novo synthesis of monomeric precursors for DNA replication and repair, while reducing either glutaredoxin (Q9QUH0/Q923X4) or thioredoxin (P10639). Supplies nucleotides for DNA replication during G1/S phase. The RRM1 subunit binds 2 Mg2+ ions and RRM2 contains a ferric iron-tyrosyl free radical center. The enzyme is allosterically regulated: stimulated by ATP and inhibited by dATP binding to the activity site on the RRM1 subunit. Possibly suppressed by DNA damage which primarily activates related RRM1-RRM2B complex (CPX-371) during G0/G1 and G2/M transitions.

Properties: Most likely heterotetramer composed of two homodimers (2:2). At physiological dATP concentrations, RRM1 forms inactive hexamers. RRM2 Lys-95, Phe-83 and Phe-101 are critical residues for activity and binding and Phe-80 and Arg-264 are critical for activity only. The RRM2 dimer has higher catalytic activity and iron binding capacity than the RRM2B dimer.

Gene Ontology: ribonucleoside-diphosphate reductase complex (GO:0005971); ribonucleoside diphosphate metabolic process (GO:0009185); positive regulation of G1/S transition of mitotic cell cycle (GO:1900087); cytosol (GO:0005829); magnesium ion binding (GO:0000287); ferric iron binding (GO:0008199); ribonucleoside-diphosphate reductase activity, thioredoxin disulfide as acceptor (GO:0004748); ATP binding (GO:0005524); 2'-deoxyribonucleotide biosynthetic process (GO:0009265); ribonucleoside-diphosphate reductase, glutaredoxin disulfide as acceptor (GO:0036175)